Class: transporter

Members:
Glucose transporter  1: SLC2A1 (solute carrier family 2 member 1)
Glucose transporter  2: SLC2A2 (solute carrier family 2 member 2)
Glucose transporter  3: SLC2A3 (solute carrier family 2 member 3)
Glucose transporter  4: SLC2A4 (solute carrier family 2 member 4)
Glucose transporter  14: SLC2A14 (solute carrier family 2 member 14)

Target family: Class I transporters